Protein: XBP1 (X-box binding protein 1)
Species: Homo sapiens
Database: PhosphoSitePlus regulatory sites
Protein type: DNA-binding; Transcription factor
UniProt: P17861

Modified sites with a known effect (4):
- K60 ubiquitylation: GGLPQARkRQRLTHL | function: protein degradation; ubiquitination; intracellular localization | process: transcription, inhibited | note: K60/77R enhances the nuclear localization, enhances insulin sensitivity in the hepatocyte and in db/db mice, maintains glucose homeostasis in DIO mice, alleviates ER stress in DIO mice, increases its protein abundance, transcriptional activity | PMID 31837300
- S68 phosphorylation: RQRLTHLsPEEKALR | domain bZIP_2 | function: protein degradation; molecular association, regulation; intracellular localization | protein binding: FOXO1A (induced) | PMID 23277279
- K77 ubiquitylation: EEKALRRkLKNRVAA | domain bZIP_2 | function: protein degradation; ubiquitination; intracellular localization | process: transcription, inhibited | note: K60/77R enhances the nuclear localization, enhances insulin sensitivity in the hepatocyte and in db/db mice, maintains glucose homeostasis in DIO mice, alleviates ER stress in DIO mice, increases its protein abundance, transcriptional activity | PMID 31837300
- S181 phosphorylation: QQVQAQLsPLQNISP | function: protein degradation; molecular association, regulation; intracellular localization | protein binding: FOXO1A (induced) | PMID 23277279
